# taurine---pyruvate aminotransferase
EC 2.6.1.77
Class: Transferases > Transferring nitrogenous groups > Transaminases
Systematic name: taurine:pyruvate aminotransferase
Also called: Tpa

[Reaction]
taurine + pyruvate = L-alanine + 2-sulfoacetaldehyde

[Reactions in KEGG]
Taurine + Pyruvate <=> Sulfoacetaldehyde + L-Alanine (R05652)

[Substrates]
taurine; pyruvate

[Products]
L-alanine; 2-sulfoacetaldehyde

[Pathways]
Taurine and hypotaurine metabolism (map00430)
Metabolic pathways (map01100)

[Comment]
The enzyme from the bacterium Bilophila wadsworthia requires pyridoxal 5'-phosphate as a cofactor, and catalyses a reversible reaction that starts an anaerobic taurine degradation pathway. beta-Alanine is also a significant amino group donor. The enzyme from the bacterium Pseudomonas denitrificans PD1222 can also use hypotaurine, producing 2-sulfinoacetaldehyde, which spontaneously hydrolyses to sulfite and acetaldehyde. Unlike, EC 2.6.1.55, taurine---2-oxoglutarate transaminase, 2-oxoglutarate cannot serve as an acceptor for the amino group.

[Orthologs]
taurine-pyruvate aminotransferase (tpa, K03851)

[History]
EC 2.6.1.77 created 2003

[References]
Laue H and Cook AM. Biochemical and molecular characterization of taurine:pyruvate aminotransferase from the anaerobe Bilophila wadsworthia. Eur J Biochem 267:6841-8 (2000) PMID:11082195
Cook AM and Denger K. Dissimilation of the C2 sulfonates. Arch Microbiol 179:1-6 (2002) PMID:12471498
Masepohl B et al. Genetic analysis of a Rhodobacter capsulatus gene region involved in utilization of taurine as a sulfur source. FEMS Microbiol Lett 205:105-11 (2001) PMID:11728723
Felux AK et al. Paracoccus denitrificans PD1222 utilizes hypotaurine via transamination followed  by spontaneous desulfination to yield acetaldehyde and, finally, acetate for growth. J Bacteriol 195:2921-30 (2013) PMID:23603744
